LPS lipid A biosynthesis in Bacillus anthracis

Class: Bacterial outer membrane biogenesis

Member: Bifunctional protein GlmU, gene glmU (BA_0048), UniProt Q81VZ1, EC 2.7.7.23, 2.3.1.157
  alpha-D-glucosamine 1-phosphate + acetyl-CoA = N-acetyl-alpha-D-glucosamine 1-phosphate + CoA + H(+) [RHEA:13725]
  N-acetyl-alpha-D-glucosamine 1-phosphate + UTP + H(+) = UDP-N-acetyl-alpha-D-glucosamine + diphosphate [RHEA:13509]
  Cofactors: Mg(2+)
  Location: Cytoplasm
  Evidence for the pathway: by sequence model
